Category: Reperfusion Injury
Organism: Homo sapiens
Source: DisGeNet, disease

Members (88):
- ADORA2A, ADORA2B, AGT, AKT1S1, ALOX5, BCL2, CASP3, CASP8, CAT, CCL2, CCL3, CD36, CDKN1A, CHAT, CXCL1, CXCL2, CXCL8, CYBB, EDN1, EFNA5, EFNB2, EGF, EGR1, EIF2A, ETS1, FGF2, FGF7, FOS, GAST, GHRL, GJB1, GPT, GPX1, HBEGF, HGF, HMOX1, HSPA1A, HSPA8, HSPB1, ICAM1, ID3, IL10, IL12A, IL1A, IL1B, IL6, IL6ST, INPP5D, IRAK3, ITGA5
- JUN, KDR, MAPK8, MAPK9, MMP9, MPO, MYD88, NOS2, NOS3, PLA2G2A, PLAT, PLAU, PPARA, PPARG, PTEN, PTGS1, PTGS2, RELA, SELE, SIRT7, SLC9A1, SLPI, SOCS1, SOD1, SOD2, STAT3, SULT1E1, TERT, THBS1, THY1, TICAM1, TLR2, TLR4, TNF, VEGFD, VIM, WNT3A, XDH